Reaction: S-adenosyl-L-homocysteine (MNXM1102167) + H(+) (MNXM1) + gentamicin C1(5+) (MNXM738023) = S-adenosyl-L-methionine (MNXM1363767) + gentamycin C2 (MNXM738026)
Mass and charge balanced.
Compounds:
- S-adenosyl-L-homocysteine (MNXM1102167; chebi:57856), C14H20N6O5S, charge 0, SMILES NC1=NC=NC2=C1N=CN2[C@@H]1O[C@H](CSCC[C@H]([NH3+])C(=O)[O-])[C@@H](O)[C@H]1O
- H(+) (MNXM1; mnx:PROTON), H, charge 1, SMILES [H+]
- gentamicin C1(5+) (MNXM738023; chebi:230466), C21H48N5O7, charge 5, SMILES C[NH2+][C@@H]1[C@@H](O)[C@@H](O[C@@H]2[C@@H](O)[C@H](O[C@H]3O[C@H]([C@@H](C)[NH2+]C)CC[C@H]3[NH3+])[C@@H]([NH3+])C[C@H]2[NH3+])OC[C@]1(C)O
- S-adenosyl-L-methionine (MNXM1363767; chebi:59789), C15H23N6O5S, charge 1, SMILES C[S+](CC[C@H]([NH3+])C(=O)[O-])C[C@H]1O[C@@H](N2C=NC3=C2N=CN=C3N)[C@H](O)[C@@H]1O
- gentamycin C2 (MNXM738026; chebi:231949), C20H46N5O7, charge 5, SMILES C[NH2+][C@@H]1[C@@H](O)[C@@H](O[C@@H]2[C@@H](O)[C@H](O[C@H]3O[C@H]([C@@H](C)[NH3+])CC[C@H]3[NH3+])[C@@H]([NH3+])C[C@H]2[NH3+])OC[C@]1(C)O

The same reaction in each source database:
- MetaCyc: S-adenosyl-L-methionine + gentamicin C2 => gentamicin C1 + S-adenosyl-L-homocysteine + H+
- ModelSEED: S-Adenosyl-L-methionine + Gentamicin C2 = S-Adenosyl-homocysteine + H+ + Gentamicin C1

Names: RXN-13240.c
EC numbers: 2.1.1; 2.1.1.-
Source identifiers: MetaCyc RXN-13240, ModelSEED rxn23494
MetaNetX MNXR117964
